BMS1P20 (Homo sapiens): relations recorded in Comparative Toxicogenomics Database

BMS1P20 is affected by N,N-diethyl-m-toluamide [PMID 28991164]; fipronil [PMID 28991164]; valproic acid [PMID 29154799].